MNXR203315: 4-hydroxy-3-polyprenylbenzoate 5-hydroxylase

Reaction: a 3,4-dihydroxy-5-(all-trans-polyprenyl)benzoate + 2 oxidized [2Fe-2S]-[ferredoxin] + H2O = a 4-hydroxy-3-(all-trans-polyprenyl)benzoate + 2 reduced [2Fe-2S]-[ferredoxin] + O2
Not balanced or not checked.
Compounds:
- a 3,4-dihydroxy-5-(all-trans-polyprenyl)benzoate (MNXM1088779; rheaP:10930)
- oxidized [2Fe-2S]-[ferredoxin] (MNXM1089881; rheaG:10000)
- H2O (WATER; mnx:WATER), H2O, charge 0, SMILES [H]O[H]
- a 4-hydroxy-3-(all-trans-polyprenyl)benzoate (MNXM1088946; rheaP:9514)
- reduced [2Fe-2S]-[ferredoxin] (MNXM1089882; rheaG:10001)
- O2 (MNXM735438; chebi:15379), O2, charge 0, SMILES O=O
EC numbers: 1.14.15.45 (4-hydroxy-3-polyprenylbenzoate 5-hydroxylase)

The same reaction in each source database:
- Rhea 81195: a 4-hydroxy-3-(all-trans-polyprenyl)benzoate + 2 reduced [2Fe-2S]-[ferredoxin] + O2 + 2 H(+) = a 3,4-dihydroxy-5-(all-trans-polyprenyl)benzoate + 2 oxidized [2Fe-2S]-[ferredoxin] + H2O
